4-Aminobenzenesulfonate + 4-Aminobenzoate <=> 4-Carboxy-4'-sulfoazobenzene + 4 H+
KEGG reaction R05277

Equation:
4-Aminobenzenesulfonate + 4-Aminobenzoate <=> 4-Carboxy-4'-sulfoazobenzene + 4 H+

Compounds:
- H+ (C00080, H)
- 4-Aminobenzoate (C00568, C7H7NO2)
- 4-Aminobenzenesulfonate (C06335, C6H7NO3S)
- 4-Carboxy-4'-sulfoazobenzene (C06673, C13H10N2O5S)

Substrate-product pairs:
- 4-Aminobenzoate / 4-Carboxy-4'-sulfoazobenzene (RC00252)
- 4-Aminobenzenesulfonate / 4-Carboxy-4'-sulfoazobenzene (RC00252)

Pathways:
- Aminobenzoate degradation (map00627)
- Microbial metabolism in diverse environments (map01120)

Enzymes:
- (EC 1.7.1.-)
